SynGO synapse annotation of Flrt2
GO-CAM causal activity model. Organism: Mus musculus.
Rationale: Figure 5: confocal imaging of immunofluorescence labeling for FLRT2, vGLUT1 and PSD-95 (DLG4) in mouse hippocampal neurons showed partial co-localization with both the presynaptic (vGLUT1; 30.6%) and postsynaptic (PSD95; 15.7%) markers. Based on the known transmembrane topology of this protein, "integral component of ... membrane" term was selected.. Experimental description: Results, Figure 5 legend: "Synaptic localization of FLRT2 in the CA1 of adult mice." antibody: goat anti-FLRT2 (1:350; R&D Systems, Minneapolis, MN, United States)
Gene products: Flrt2

Annotated activities:
1. activity of Flrt2 [confocal microscopy, immunodetection assay: PMID 34744626]
   occurs in: postsynaptic membrane (part of glutamatergic synapse (part of hippocampal formation)) [PMID 34744626]